4-Aminobenzoic Acid
Macaca fascicularis, Comparative Toxicogenomics Database, MeSH D010129

Interactions in context:
- NAT1 protein results in increased metabolism of 4-Aminobenzoic Acid (PMID 30358977)
